# QRI1, UDP-N-acetylglucosamine diphosphorylase (Saccharomyces cerevisiae S288c)

Lipid-related gene in the LIPID MAPS Proteome Database (LMP006854). Gene ID 851455. UniProt P43123.

Synonyms: UAP1
Alternate names: UDP-N-acetylglucosamine diphosphorylase
EC Number: 2.7.7.23
Catalytic Activity: UTP + N-acetyl-alpha-D-glucosamine 1-phosphate = diphosphate + UDP-N-acetyl-alpha-D-glucosamine.
Pathway: Nucleotide-sugar biosynthesis; UDP-N-acetyl-alpha-D- glucosamine biosynthesis; UDP-N-acetyl-alpha-D-glucosamine from N- acetyl-alpha-D-glucosamine 1-phosphate: step 1/1.
Similarity: Belongs to the UDPGP type 1 family. {ECO:0000305}.
Subcellular Location: Cytoplasm {ECO:0000250}.
KEGG pathways: Amino sugar and nucleotide sugar metabolism; Biosynthesis of secondary metabolites
Reactome pathways: Synthesis of UDP-N-acetyl-glucosamine
GO function: UDP-N-acetylglucosamine diphosphorylase activity (IDA)
GO process: UDP-N-acetylglucosamine biosynthetic process (IDA)
GO component: cytoplasm (IEA)
Domains: Nucleotide-diphospho-sugar transferases; UTP--glucose-1-phosphate uridylyltransferase family